MNXR202556: reaction in the MetaNetX namespace

Reaction: H(+) (MNXM1) + 2-methylpropanal (MNXM5189) + NH4(+) (MNXM729302) + NADPH (MNXM738702) = 2-methylpropan-1-amine (MNXM3816) + NADP(+) (MNXM5) + H2O (WATER)
Mass and charge balanced.
Compounds:
- H(+) (MNXM1; mnx:PROTON), H, charge 1, SMILES [H+]
- 2-methylpropanal (MNXM5189; chebi:48943), C4H8O, charge 0, SMILES CC(C)C=O
- NH4(+) (MNXM729302; chebi:28938), H4N, charge 1, SMILES [H][N+]([H])([H])[H]
- NADPH (MNXM738702; chebi:57783), C21H26N7O17P3, charge -4, SMILES NC(=O)C1=CN([C@@H]2O[C@H](COP(=O)([O-])OP(=O)([O-])OC[C@H]3O[C@@H](N4C=NC5=C4N=CN=C5N)[C@H](OP(=O)([O-])[O-])[C@@H]3O)[C@@H](O)[C@H]2O)C=CC1
- 2-methylpropan-1-amine (MNXM3816; chebi:57601), C4H12N, charge 1, SMILES CC(C)C[NH3+]
- NADP(+) (MNXM5; chebi:58349), C21H25N7O17P3, charge -3, SMILES NC(=O)C1=CC=C[N+]([C@@H]2O[C@H](COP(=O)([O-])OP(=O)([O-])OC[C@H]3O[C@@H](N4C=NC5=C4N=CN=C5N)[C@H](OP(=O)([O-])[O-])[C@@H]3O)[C@@H](O)[C@H]2O)=C1
- H2O (WATER; mnx:WATER), H2O, charge 0, SMILES [H]O[H]

The same reaction in each source database:
- Rhea 76939: 2-methylpropan-1-amine + NADP(+) + H2O = 2-methylpropanal + NH4(+) + NADPH + H(+)
